Flavivirus; entry, life cycle, and immune system interaction: (A) Flavivirus infections are generally transmitted through the bite of an infected mosquito or tick
Human Acute and Chronic Viruses: Host-Pathogen Interactions and Therapeutics. Matilde Hoffman, et al. Advanced Concepts in Human Immunology: Prospects for Disease Control. 2020 Aug 12 :1-120. PMC7980828, Fig. 4

Flavivirus; entry, life cycle, and immune system interaction: (A) Flavivirus infections are generally transmitted through the bite of an infected mosquito or tick. (B) Flaviviruses usually infect host monocytes and dendritic cells. Viral replication and assembly of the immature virion occurs in the endoplasmic reticulum (ER) followed by generation of mature virions in the trans-Golgi network which is then released by exocytosis. (C) Following viral infection, release of type I IFNs leads to expression of interferon stimulated genes (ISGs) by the JAK/STAT pathway. Release of pro-inflammatory cytokines leads to recruitment of immune cells like T cells and NK cells to site of infection. Red ‘No entry’ signs reflect stages and pathways of IFN and ISG production that are inhibited by flaviviruses to evade anti-viral immune responses

Possible Homo sapiens genes, matched automatically to the figure's text: FURIN, IRF7, IRF3, IFNA2, STAT1, SOCS1
